Pathway figure: Concerted GluR Signaling at the Synapse
Paper: Glutamatergic Signaling in the Central Nervous System: Ionotropic and Metabotropic Receptors in Concert. Andreas Reiner, et al. Neuron. 2018 Jun 27;98(6):1080-1098. PMC6484838, F3

Caption: (A) Left: iGluRs and mGluRs show overlapping expression patterns in all major neuronal cell types as well as astrocytes. The exact expression levels and receptor subtypes are not known and may vary between cells but also between individual synapses. Expression of iGluRs in glia is particularly ill-defined and appears to be regional. Glial NMDARs, which might include GluN2C/D and GluN3 subunits most prominently, remain contro-versial. Right: iGluRs and mGluRs are present in all synaptic compartments; i.e., the presynaptic terminal, the postsynaptic density, perisynaptic regions, and astrocytic processes. The precise ultrastructural localization determines the timing and concentration of glutamate-induced activation and defines both downstream signaling and the potential for functional crosstalk.(B) GluR crosstalk in the induction of postsynaptic plasticity. This schematic focuses on the distinct pathways employed by NMDARs and mGluR5 in the induction of LTD in hippocampal neurons. Both pathways converge on the internalization of AMPARs but may target distinct populations.(C) GluR contribution to presynaptic forms of plasticity, as illustrated by the dual roles of group II mGluRs and KARs in presynaptic LTD and LTP at hippocampal mossy fiber synapses and their convergence on regulation of release probability. The factors that determine whether KARs are excitatory or inhibitory and the signaling pathway downstream of PKA remain unclear.
